fgfrl1b (ZFIN:ZDB-GENE-050201-3)
Organism: Danio rerio
Type: Gene Ontology causal activity model

Annotated activities:
- fgfrl1b acts causally upstream of or within cartilage development [PMID 17011755]
- fgfrl1b has protein binding [PMID 18296487]
Other statements:
- fgfrl1b (located in membrane) [PMID 15652159]